Guanylate-binding protein 7 (gene GBP7, UniProt Q8N8V2, HMDBP08419, locus 1p22.2); also called GBP-7, GTP-binding protein 7, Guanine nucleotide-binding protein 7, Guanylate-binding protein 4-like

Organism: Homo sapiens
EC: 3.6.1.-, 3.6.5.-
Location: Membrane; Multi-pass membrane protein (Potential)
General function: Involved in GTPase activity
Specific function: Binds GTP, GDP and GMP
Domains: GBP (PF02263), GBP_C (PF02841)

Associated metabolites
Guanosine triphosphate

Gene Ontology
Function: nucleotide binding; gtpase activity; gtp binding; guanyl ribonucleotide binding; guanyl nucleotide binding; nucleoside-triphosphatase activity; purine nucleotide binding; pyrophosphatase activity; hydrolase activity, acting on acid anhydrides, in phosphorus-containing anhydrides; hydrolase activity, acting on acid anhydrides; hydrolase activity; catalytic activity; binding

References
PMID 14702039, PMID 16710414